Possible Homo sapiens genes, matched automatically to the figure's text: EPHB4, GLA, EFNB2, VEGFC, PIK3CA, MTOR, CS

Caption: The RAS/RAF/MEK/ERK signaling pathway in LM and potential therapeutics. EphB4 and NRAS mutations activate the RAS/MEK/ERK signaling pathway. NRAS gene mutation in lymphatic endothelial cells of GLA and KLA has been discovered, MAPK inhibitors (U0126) require clinical trials to explore their potential in the treatment of LM. The somatic cell activation mutation of NRAS in lymphatic endothelium can increase phosphorylation of AKT and ERK in lymphatic endothelial cells of GLA. Recently, a new drug, trametinib, blocking the enhanced phosphorylation of ERK and reducing the viability of the endothelial cells, maybe a promising choice for the treatment of GLA. CCLA, is connected with the mutation in EPHB4 following the autosomal dominant inheritance. The inhibitors against RAS, MAPK, and EPHB4 may provide a new therapeutic target for the treatment of LM.
Paper: Recent Progress in Lymphangioma. Xiaowei Liu, et al. Front Pediatr. 2021;9:735832. PMC8714844, F6
Pathway figure: Recent Progress in Lymphangioma
